MNXR176071: RXN-11531.v

Reaction: H(+) + 3-epi-6-deoxocathasterone + O2 + NADPH = NADP(+) + 6-deoxotyphasterol + H2O
Mass and charge balanced.
EC numbers: 1.14.13.-

The same reaction in each source database:
- ModelSEED rxn21916 (RXN-11531.v): NADPH + O2 + H+ + 3-epi-6-Deoxocathasterone = H2O + NADP + 6-Deoxotyphasterol
- ModelSEED rxn38345 (RXN-11531.e): NADPH + O2 + H+ + 3-epi-6-Deoxocathasterone = H2O + NADP + 6-Deoxotyphasterol
